PRLR: innate immunity interactions
Curated in InnateDB. Organism: Homo sapiens.

- PRL physically associates with PRLR (physical association). x-ray crystallography, PMID 21889455